Curated chemical-gene interactions, Comparative Toxicogenomics Database
Organism: Micropterus salmoides

Interactions in context:
- the compound binds to and results in increased activity of ESR1 protein (PMID 17949972)
- the compound inhibits the reaction [Estradiol results in increased activity of ESR1 protein] (PMID 17949972)
- the compound binds to and results in increased activity of ESR2A protein (PMID 17949972)
- the compound binds to and results in increased activity of ESR2B protein (PMID 17949972)
- the compound promotes the reaction [Estradiol results in increased activity of ESR2B protein] (PMID 17949972)

Compound: 2,2-bis(4-hydroxyphenyl)-1,1,1-trichloroethane (MeSH C404910)
